Organism: Pseudomonas aeruginosa PAO1
Location: Cytoplasmic
General function: Involved in nucleotide binding
Specific function: Component of the leucine-specific transport system

Reactions
L-Valine + Adenosine triphosphate + Water => L-Valine + Adenosine diphosphate + Pyrophosphate + Hydrogen ion + ADP
L-Isoleucine + Adenosine triphosphate + Water => L-Isoleucine + Adenosine diphosphate + Phosphate + Hydrogen ion + ADP

Metabolites
Adenosine triphosphate; ADP; Hydrogen ion; L-Alanine; L-Isoleucine; L-Leucine; L-Threonine; L-Valine; Phosphate; Water

Gene Ontology
Function: adenyl nucleotide binding; adenyl ribonucleotide binding; ATP binding; ATPase activity; binding; catalytic activity; hydrolase activity; hydrolase activity, acting on acid anhydrides; hydrolase activity, acting on acid anhydrides, in phosphorus-containing anhydrides; nucleoside binding; nucleoside-triphosphatase activity; nucleotide binding; purine nucleoside binding; pyrophosphatase activity

Protein: High-affinity branched-chain amino acid transport ATP-binding protein livF (livF, PA1070); also called LIV-I protein F